# acrosome
Organism: Homo sapiens
Source: Ramilowski location, location

Members (19):
ACRBP, ACRV1, ADAM15, AKAP3, ARC, CAPN11, CLK3, PATE4, RACGAP1, SPACA4, SPAG8, SPAG9, SPESP1, SV2B, SYT8, TEX22, TRIM36, TSSK1B, VEZT